# (Gal)1 (LRha)1
KEGG glycan G09900

## Properties
- Mass: 326.3
- Composition: (Gal)1 (LRha)1

## Cross-references
- CCSD
- GlyTouCan: G55951TW
- JCGGDB: JCGG-STR015023
